EC 3.2.1.55: non-reducing end alpha-L-arabinofuranosidase (BRENDA) (part 10 of 17)
Reaction: hydrolysis of terminal non-reducing alpha-L-arabinofuranoside residues in alpha-L-arabinosides

Protein in Trichoderma reesei: studied in [Tajana 1992, Manin 1994, Kaneko 1994, Gilead 1995, Luonteri 1995, Le Clinche 1997, De Ioannes 2000, Christakopoulos 2000, Tsujibo 2002]; filamentous fungus, VTT-D-79125 [Fernandez-Espinar 1994]; PC-3-7 [Nogawa 1999]
Natural substrates and products in Trichoderma reesei: oat spelt xylan + H2O -> L-arabinose + ? [Tajana 1992, Gilead 1995, Luonteri 1995, Nogawa 1999, De Ioannes 2000, Tsujibo 2002]
Substrates and products in Trichoderma reesei: L-arabinoxylan + H2O => L-arabinose + ? [Tajana 1992, Manin 1994, Nogawa 1999, De Ioannes 2000, Tsujibo 2002]; p-nitrophenyl-alpha-L-arabinofuranoside + H2O -> p-nitrophenol + L-arabinose [Tajana 1992, Manin 1994, Fernandez-Espinar 1994, Luonteri 1995, Nogawa 1999, De Ioannes 2000, Christakopoulos 2000, Tsujibo 2002]; phenyl alpha-L-arabinofuranoside + H2O => L-arabinose + phenol [Tajana 1992, Manin 1994, Fernandez-Espinar 1994, Kaneko 1994, Gilead 1995, Luonteri 1995, Le Clinche 1997, Nogawa 1999, De Ioannes 2000, Christakopoulos 2000, Tsujibo 2002]
Activators (+) in Trichoderma reesei: L-arabinose (inducer of AF activity) [Gilead 1995, Nogawa 1999]; sorbose (inducer of AF activity) [Nogawa 1999]
KM in Trichoderma reesei: 1.2 mM for p-nitrophenyl-alpha-L-arabinofuranoside [Fernandez-Espinar 1994, De Ioannes 2000]; 0.9 mM for p-nitrophenyl-alpha-L-arabinofuranoside (isoenzyme AF53) [Nogawa 1999]; 1.1 mM for p-nitrophenyl-alpha-L-arabinofuranoside (isoenzyme AF35) [Nogawa 1999]
Specific activity in Trichoderma reesei: 0.061 µmol/min/mg (isoenzyme AF35, oat spelt xylan as substrate) [Nogawa 1999]; 2.6 µmol/min/mg (isoenzyme AF53, oat spelt xylan as substrate) [Nogawa 1999]; 120 µmol/min/mg (isoenzyme AF53) [Nogawa 1999]; 196 µmol/min/mg (isoenzyme AF35) [Nogawa 1999]
Source tissue in Trichoderma reesei: conidium [Nogawa 1999]; mycelium [Nogawa 1999]
Subunits in Trichoderma reesei: monomer [De Ioannes 2000]
Molecular weight in Trichoderma reesei: 53000 Da [Fernandez-Espinar 1994, Luonteri 1995, De Ioannes 2000, Christakopoulos 2000]; 35000 Da (AF35, SDS-PAGE) [Nogawa 1999]; 53000 Da (AF53, SDS-PAGE) [Nogawa 1999]
pH optimum in Trichoderma reesei: 4 [Fernandez-Espinar 1994, Nogawa 1999, De Ioannes 2000]
Temperature optimum in Trichoderma reesei: 60 °C [Manin 1994, Fernandez-Espinar 1994, Kaneko 1994, Le Clinche 1997, Nogawa 1999, De Ioannes 2000, Christakopoulos 2000, Tsujibo 2002]
pH stability in Trichoderma reesei: 4-7 (isoenzyme AF35) [Nogawa 1999]; 4.5-7 (isoenzyme AF53) [Nogawa 1999]
Thermal stability in Trichoderma reesei: 40 °C (stable up to) [Nogawa 1999]
Cloning in Trichoderma reesei: alpha-AF cDNA cloned from Trichoderma reesei RUT C-30 chromosomal DNA using PCR technique, trying to express this gene in the yeast Schizosaccharomyces pombe, expression in Saccharomyces cerevisiae [Nogawa 1999, De Ioannes 2000, Tsujibo 2002]
Purification in Trichoderma reesei: isoenzymes AF35 and AF53 [Nogawa 1999]

Protein in Podospora anserina: E2GHW5 [Siguier 2014]; studied in [Mauricio da Fonseca 2018]
Natural substrates and products in Podospora anserina: L-arabinoxylan + H2O -> ? (the enzyme efficiently removes the alpha-L-arabinosyl substituents from arabinoxylan) [Siguier 2014]
Substrates and products in Podospora anserina: 4-nitrophenyl alpha-L-arabinofuranoside + H2O -> 4-nitrophenol + L-arabinofuranose [Siguier 2014]; 2,3-di-alpha-L-arabinofuranosyl xylotriose + H2O -> alpha-L-arabinose + ? [Mauricio da Fonseca 2018]; 2-alpha-L-arabinofuranosyl xylotriose + H2O -> alpha-L-arabinose + ? [Mauricio da Fonseca 2018]; 3-alpha-L-arabinofuranosyl xylobiose + H2O -> alpha-L-arabinose + ? [Mauricio da Fonseca 2018]
Inhibitors (-) in Podospora anserina: cellohexaose [Siguier 2014]
Ki in Podospora anserina: 3.4 mM for cellohexaose (pH 5.0, 37°C) [Siguier 2014]
KM in Podospora anserina: Michaelis-Menten kinetics [Siguier 2014]; 6.1 mM for 4-nitrophenyl-alpha-L-arabinofuranoside (pH 5.0, 37°C) [Siguier 2014]
kcat in Podospora anserina: 0.38 s-1 for 4-nitrophenyl-alpha-L-arabinofuranoside (pH 5.0, 37°C) [Siguier 2014]
kcat/KM in Podospora anserina: 0.062 mM-1 s-1 for 4-nitrophenyl-alpha-L-arabinofuranoside (pH 5.0, 37°C) [Siguier 2014]
Function in Podospora anserina: evolution (the enzyme belongs to the family 62 glycoside hydrolase, GH62, phylogenetic analysis. The overall three-dimensional structure of PaAbf62A reveals a five-bladed beta-propeller fold that confirms its predicted classification into clan GH-F together with GH43 alpha-L-arabinofuranosidases, structure-function relationships within the GH62 family, overview) [Siguier 2014]
Post-translational modification in Podospora anserina: glycoprotein (N-deglycosylation by glycosidase Endo-Hf) [Siguier 2014]
Subunits in Podospora anserina: x * 99350, His-tagged enzyme, sequence calculation [Siguier 2014]; three-dimensional structure, overview [Siguier 2014]
Molecular weight in Podospora anserina: 99350 Da (x * 99350, His-tagged enzyme, sequence calculation) [Siguier 2014]
pH optimum in Podospora anserina: 5 (assay at) [Siguier 2014]
Temperature optimum in Podospora anserina: 37 °C (assay at) [Siguier 2014]
Crystal structure in Podospora anserina: purified recombinant His-tagged enzyme free or complexed with cellotriose, method screening and optimization, hanging-drop vapor-diffusion method is chosen, mixing of equal volumes of 18 mg/ml protein in 50 mM sodium acetate, pH 5.0, and 50 mM NaCl, with reservoir solution containing 25% w/v PEG 4000, 0.2 M calcium chloride, and 0.1 M Tris, pH 8.5, 1 week, 12°C, crystal soaking in ligand solution, X-ray diffraction structure determination and analysis at 1.44-1.85 A resolution, molecular replacement method [Siguier 2014]
Cloning in Podospora anserina: expression of His6-tagged enzyme in Pichia pastoris strain X33 [Siguier 2014]; expressed in Escherichia coli BL21(DE3) cells [Mauricio da Fonseca 2018]
Purification in Podospora anserina: recombinant His6-tagged enzyme from Pichia pastoris strain X33 [Siguier 2014]; HisTrap column chromatography [Mauricio da Fonseca 2018]
Names used in Podospora anserina: PaAbf62A [Siguier 2014]; ABF [Mauricio da Fonseca 2018]; Abf62A [Mauricio da Fonseca 2018]; GH62 alpha-L-arabinofuranosidase [Mauricio da Fonseca 2018]

Protein in Arabidopsis thaliana: studied in [Matsuo 2000, Lee 2001, Minic 2006]; At5g37470 (Q9FG41) (Ws ecotype, CS16299) [Arsovski 2009]
Natural substrates and products in Arabidopsis thaliana: arabinan + H2O -> L-arabinose + ? (XYL3 XYL3 is able to degrade all terminal arabinosyl residues and participates in the in-vivo hydrolysis of arabinan) [Minic 2006]; alpha-L-arabinan + H2O -> alpha-1,5-L-arabinobiose + ? (product: the enzyme releases alpha-1,5-L-arabinobiose from the nonreducing end of the polysaccharide) [Arsovski 2009]; BXL1 is a bifunctional beta-D-xylosidase/alpha-L-arabinofuranosidase required for pectic arabinan modification in Arabidopsis mucilage secretory cells, overview [Arsovski 2009]
Substrates and products in Arabidopsis thaliana: phenyl alpha-L-arabinofuranoside + H2O => L-arabinose + phenol [Matsuo 2000, Lee 2001]; arabinoxylan + H2O -> L-arabinose + ? [Minic 2006]; debranched arabinan + H2O -> L-arabinose + ? [Minic 2006]; p-nitrophenyl-alpha-L-arabinofuranoside + H2O -> p-nitrophenol + L-arabinofuranose [Minic 2006]; p-nitrophenyl-beta-D-xylopyranoside + H2O -> p-nitrophenol + beta-D-xylopyranose (15% of the activity with p-nitrophenyl-alpha-L-arabinofuranoside) [Minic 2006]; p-nitrophenyl-beta-D-xylopyranoside + H2O -> p-nitrophenol + beta-D-xylopyranose (34% of the activity with p-nitrophenyl-alpha-L-arabinofuranoside) [Minic 2006]; sugar beet arabinan + H2O -> L-arabinose + ? (the enzyme hydrolyses both arabinosyl-substituted side group residues and terminal arabinofuranosyl residues (1,5)-alpha-linked to the arabinan backbone) [Minic 2006]; 4-nitrophenyl alpha-L-arabinofuranoside + H2O -> 4-nitrophenol + alpha-L-arabinofuranose [Arsovski 2009]
KM in Arabidopsis thaliana: 0.26 mM for p-nitrophenyl-alpha-L-arabinofuranoside (37°C) [Minic 2006]
kcat in Arabidopsis thaliana: 1.36 s-1 for p-nitrophenyl-alpha-L-arabinofuranoside (37°C) [Minic 2006]
Function in Arabidopsis thaliana: physiological function (BXL1 is a bifunctional beta-D-xylosidase/alpha-L-arabinofuranosidase required for pectic arabinan modification in Arabidopsis mucilage secretory cells, overview. BXL1 is acting as an alpha-L-arabinofuranosidase in the seed coat during vascular development) [Arsovski 2009]
Source tissue in Arabidopsis thaliana: seed (AtBX3 mRNA is specifically expressed in the early stage of seed formation and not at seed maturation) [Minic 2006]; AtBXL1 is transcribed throughout the plant, including in differentiating seeds [Arsovski 2009]; mucilage secretory cell [Arsovski 2009]; seed [Arsovski 2009]
Variants in Arabidopsis thaliana: identification of a T-DNA insertion mutant of AtBXL1, that shows mucilage release both patchy and slow, and the seeds display delayed germination. While developmental analysis of mutant seeds reveals no change in mucilage secretory cell morphology, changes in monosaccharide quantities are detected, suggesting the mucilage release defect results from altered mucilage composition. bxl1 Mutant seeds and antibody staining of developing seed coats reveal an increase in alpha-1,5-linked arabinans, phenotype, overview. Mutational analysis of the genetic interactions between AtBXL1 and MSC-related transcription factors [Arsovski 2009]
Subunits in Arabidopsis thaliana: monomer (1 * 80000, SDS-PAGE) [Minic 2006]
Molecular weight in Arabidopsis thaliana: 80000 Da (gel filtration) [Minic 2006]
pH optimum in Arabidopsis thaliana: 5 (assay at) [Arsovski 2009]
Temperature optimum in Arabidopsis thaliana: 37 °C (assay at) [Arsovski 2009]
Cloning in Arabidopsis thaliana: determination of the genetic interactions between AtBXL1 and known MSC-related transcription factors, overview [Arsovski 2009]
Names used in Arabidopsis thaliana: XYL3 [Minic 2006]; AtBXL1 [Arsovski 2009]

Protein in Ruminococcus albus: 8 [Greve 1984, Tajana 1992, Schyns 1994, Fernandez-Espinar 1994, Kaneko 1994, Gilead 1995, Schwarz 1995, Luonteri 1995]; studied in [Lee 1987, Hespell 1992, Christakopoulos 2000, Yang 2016]
Natural substrates and products in Ruminococcus albus: beet arabinan + H2O => L-arabinose + ? [Lee 1987, Luonteri 1995, Christakopoulos 2000]; beet arabinan + H2O -> L-arabinose + ? [Hespell 1992, Gilead 1995]
Substrates and products in Ruminococcus albus: p-nitrophenyl-alpha-L-arabinofuranoside + H2O -> p-nitrophenol + L-arabinose [Greve 1984, Lee 1987, Hespell 1992, Tajana 1992, Schyns 1994, Schwarz 1995, Luonteri 1995, Christakopoulos 2000]; phenyl alpha-L-arabinofuranoside + H2O => L-arabinose + phenol [Greve 1984, Lee 1987, Hespell 1992, Tajana 1992, Schyns 1994, Fernandez-Espinar 1994, Kaneko 1994, Gilead 1995, Schwarz 1995, Luonteri 1995, Christakopoulos 2000]; base-soluble carbohydrates + H2O -> ? (BSC of alfalfa cell walls) [Lee 1987]; polygalacturonase-soluble carbohydrates + H2O -> ? (PGSC of alfalfa cell walls) [Lee 1987]
KM in Ruminococcus albus: 1.3 mM for p-nitrophenyl-alpha-L-arabinofuranoside [Greve 1984, Hespell 1992]; 1.6 mM for p-nitrophenyl-alpha-L-arabinofuranoside [Lee 1987]; 4 mM for p-nitrophenyl-alpha-L-arabinofuranoside [Lee 1987]
Specific activity in Ruminococcus albus: 655.5 µmol/min/mg [Greve 1984, Tajana 1992]; 73.3 units/mg at pH 6.0 and 50 °C [Yang 2016]
Localisation in Ruminococcus albus: extracellular [Greve 1984, Lee 1987, Schyns 1994, Fernandez-Espinar 1994, Schwarz 1995, Christakopoulos 2000]
Variants in Ruminococcus albus: H337K (the mutation prolongs the half-life of thermal inactivation at 50°C 5fold versus the wild type, and the specific activity of this mutant is increased) [Yang 2016]; K208W (the mutation enhances the half-life of thermal inactivation at 50°C more than 11.1times versus the wild type) [Yang 2016]
Subunits in Ruminococcus albus: tetramer (4 * 75000, SDS-PAGE) [Greve 1984, Lee 1987, Hespell 1992, Schwarz 1995]; tetramer [Gilead 1995]
Molecular weight in Ruminococcus albus: 75000 Da (4 * 75000, SDS-PAGE) [Greve 1984, Lee 1987, Hespell 1992, Schwarz 1995]; 305000 Da (disc gel electrophoresis) [Greve 1984]; 310000 Da (gel filtration) [Greve 1984]; 310000 Da [Lee 1987, Hespell 1992, Schwarz 1995]; 75000 Da [Christakopoulos 2000]
pH optimum in Ruminococcus albus: 6.9 (with p-nitrophenyl-alpha-L-arabinofuranoside as substrate) [Greve 1984]; 6.9 [Lee 1987, Hespell 1992]
Names used in Ruminococcus albus: alpha-L-arabinofuranosidase [Yang 2016]; GH 51 Abf [Yang 2016]

Protein in Aspergillus fumigatus: studied in [Perez 2016]
Substrates and products in Aspergillus fumigatus: 4-nitrophenyl alpha-D-galactopyranoside + H2O -> 4-nitrophenol + alpha-D-galactopyranose (isoform AbfII exhibits very low activity with this substrate) [Perez 2016]; 4-nitrophenyl alpha-L-arabinofuranoside + H2O -> 4-nitrophenol + alpha-L-arabinofuranose (100% activity) [Perez 2016]; 4-nitrophenyl alpha-L-arabinopyranoside + H2O -> 4-nitrophenol + alpha-L-arabinopyranose (very low activity) [Perez 2016]; 4-nitrophenyl beta-D-galactopyranoside + H2O -> 4-nitrophenol + beta-D-galactopyranose (very low activity) [Perez 2016]; 4-nitrophenyl beta-D-glucofuranoside + H2O -> 4-nitrophenol + beta-D-glucofuranose (very low activity) [Perez 2016]; 4-nitrophenyl beta-D-mannopyranoside + H2O -> 4-nitrophenol + beta-D-mannopyranose (isoform AbfII exhibits very low activity with this substrate) [Perez 2016]; 4-nitrophenyl beta-D-xylopyranoside + H2O -> 4-nitrophenol + beta-D-xylopyranose (isoform AbfII exhibits very low activity with this substrate) [Perez 2016]; 4-nitrophenyl beta-L-fucopyranoside + H2O -> 4-nitrophenol + beta-L-fucopyranose (very low activity) [Perez 2016]; 4-nitrophenyl beta-L-galactofuranoside + H2O -> 4-nitrophenol + beta-L-galactofuranose (very low activity) [Perez 2016]; isoform AbfI shows no activity with 4-nitrophenyl alpha-D-galactopyranoside, 4-nitrophenyl beta-D-mannopyranoside, and 4-nitrophenyl beta-D-xylopyranoside [Perez 2016]; isoforms AbfI and AbfII are inactive towards debranched arabinan [Perez 2016]; rye arabinoxylan + H2O -> ? [Perez 2016]; sugar beet pulp arabinan + H2O -> ? (substrate for isoform AbfII) [Perez 2016]; wheat arabinoxylan + H2O -> ? [Perez 2016]
KM in Aspergillus fumigatus: 3.9 mM for 4-nitrophenyl alpha-L-arabinofuranoside (isoform AbfII, at pH 5.0 and 42°C) [Perez 2016]; 94.2 mM for 4-nitrophenyl alpha-L-arabinofuranoside (isoform AbfI, at pH 5.0 and 37°C) [Perez 2016]
Subunits in Aspergillus fumigatus: x * 34700, isoform AbfI, calculated from amino acid sequence [Perez 2016]; x * 41300, isoform AbfII, calculated from amino acid sequence [Perez 2016]
pH optimum in Aspergillus fumigatus: 4.5-5 [Perez 2016]
Temperature optimum in Aspergillus fumigatus: 37 °C (isoform AbfI) [Perez 2016]; 42 °C (isoform AbfII) [Perez 2016]
Cloning in Aspergillus fumigatus: expressed in Pichia pastoris GS115 cells [Perez 2016]
Purification in Aspergillus fumigatus: sulfopropyl Sepharose column chromatography (isoform AbfI) and hydroxyapatite column chromatography (isoform AbfII) [Perez 2016]
Names used in Aspergillus fumigatus: AbfI (isoform) [Perez 2016]; AbfII (isoform) [Perez 2016]; alpha-L-arabinofuranosidase [Perez 2016]

Protein in Anoxybacillus kestanbolensis: abf (B2D088) [Canakci 2008]
Substrates and products in Anoxybacillus kestanbolensis: 1,5-alpha-L-arabinobiose + H2O -> L-arabinose + ? [Canakci 2008]; 1,5-alpha-L-arabinopentaose + H2O -> L-arabinose [Canakci 2008]; 1,5-alpha-L-arabinotetraose + H2O -> L-arabinose [Canakci 2008]; 1,5-alpha-L-arabinotriose + 2 H2O -> 3 L-arabinose [Canakci 2008]; arabinan + H2O -> L-arabinose + ? [Canakci 2008]; arabinoxylan + H2O -> L-arabinose + ? [Canakci 2008]; no activity with a variety of p-nitrophenyl-glycosides, including those with beta-linkages and pyranoside conformations of arabinose [Canakci 2008]; oat spelt xylan + H2O -> L-arabinose + ? [Canakci 2008]; p-nitrophenyl-alpha-L-arabinofuranoside + H2O -> p-nitrophenol + L-arabinose [Canakci 2008]
Metals and ions in Anoxybacillus kestanbolensis: metals with a small stimulating effect on the activity are Zn2+, Mg2+, and Ca2+, no effect with Co2+, Mn2+ [Canakci 2008]
Inhibitors (-) in Anoxybacillus kestanbolensis: Cu2+ (strong inhibition) [Canakci 2008]; Hg2+ (strong inhibition) [Canakci 2008]; activity of the enzyme is not affected by the chelating agent EDTA (10 mM) or by the reducing agents DTT and beta mercaptoethanol (10 mM) [Canakci 2008]
KM in Anoxybacillus kestanbolensis: 0.139 mM for p-nitrophenyl-alpha-L-arabinofuranoside [Canakci 2008]
Specific activity in Anoxybacillus kestanbolensis: 0.31 µmol/min/mg (crude extract) [Canakci 2008]; 1112 µmol/min/mg (HisTaq purified enzyme) [Canakci 2008]
Molecular weight in Anoxybacillus kestanbolensis: 58000 Da (histidine-tagged AbfAC26Sari, SDS-PAGE) [Canakci 2008]
pH optimum in Anoxybacillus kestanbolensis: 5.5 [Canakci 2008]
pH range in Anoxybacillus kestanbolensis: 4.5-9 [Canakci 2008]
Temperature optimum in Anoxybacillus kestanbolensis: 65 °C [Canakci 2008]
Temperature range in Anoxybacillus kestanbolensis: 45-85 °C [Canakci 2008]
Thermal stability in Anoxybacillus kestanbolensis: 45-85 °C (the enzyme maintains full activity at 50°C, 96% activity at 55°C, 60°C, and 65°C, and 80% activity at 70°C for 24 h) [Canakci 2008]
Cloning in Anoxybacillus kestanbolensis: overexpression in Escherichia coli BL21 [Canakci 2008]
Purification in Anoxybacillus kestanbolensis: MagneHisTM Protein Purification System [Canakci 2008]
Names used in Anoxybacillus kestanbolensis: alpha-L-arabinofuranosidase [Canakci 2008]

Protein in Zea mays: B6T9B9 [Kozlova 2015]
Function in Zea mays: physiological function (elongation growth of cells with type II cell walls is accompanied by the up-regulation of specific and predicted alpha-L-arabinofuranosidase genes, and the corresponding activity is pronounced and is important for the modification of glucuronoarabinoxylan) [Kozlova 2015]
Expression in Zea mays: up-regulated (transcripts are enriched during root elongation) [Kozlova 2015]
Source tissue in Zea mays: meristem (transcripts are enriched in root cap and meristem) [Kozlova 2015]; root (transcripts are enriched during root elongation) [Kozlova 2015]; root (transcripts are enriched in root cap and meristem) [Kozlova 2015]; root (transcripts of isoforms Abf5 and Abf6 are enriched during root elongation) [Kozlova 2015]
Subunits in Zea mays: x * 28400, isoform Abf5, x * 24500, isoform Abf6, calculated [Kozlova 2015]; x * 31200, calculated [Kozlova 2015]; x * 76600, calculated [Kozlova 2015]
Molecular weight in Zea mays: 24500 Da [Kozlova 2015]; 28400 Da [Kozlova 2015]; 31200 Da [Kozlova 2015]; 76600 Da [Kozlova 2015]
pI in Zea mays: 5.1 (isoform Abf5, calculated) [Kozlova 2015]; 5.5 (calculated) [Kozlova 2015]; 6.5 (calculated) [Kozlova 2015]; 6.5 (isoform Abf6, calculated) [Kozlova 2015]
Names used in Zea mays: Abf2 [Kozlova 2015]; ABF3 [Kozlova 2015]; Abf5 [Kozlova 2015]; Abf6 [Kozlova 2015]; GRMZM2G077299 (locus name) [Kozlova 2015]; GRMZM2G120132 (locus name) [Kozlova 2015]; GRMZM2G180889 (locus name) [Kozlova 2015]; GRMZM2G393002 (locus name) [Kozlova 2015]

Protein in Bifidobacterium longum subsp. Longum: bl1,6Gal (A0A401ETL2) [Fujita 2019]
Substrates and products in Bifidobacterium longum subsp. Longum: 4-nitrophenyl alpha-L-arabinofuranoside + H2O -> 4-nitrophenol + L-arabinofuranose [Fujita 2019]; arabinan + H2O -> L-arabinofuranose + ? (release of L-arabinofuranose) [Fujita 2019]; beta-D-Galp-(1->6)-[alpha-L-Araf-(1->3)]-beta-D-Galp-(1->6)-beta-D-Galp + H2O -> L-arabinofuranose + beta-D-Gal-(1->6)-beta-D-Gal-(1->6)-beta-D-Gal (recombinant BlArafA releases L-arabinose from the substrate, which is a beta-1,6-galactan side chain containing alpha-1,3-linked L-Araf) [Fujita 2019]; gum arabic + H2O -> L-arabinofuranose + ? (release of L-arabinofuranose, low activity) [Fujita 2019]; larch type II arabinogalactan + H2O -> L-arabinofuranose + ? (release of L-arabinofuranose, degradation profiles of type II AG) [Fujita 2019]; methyl alpha-L-Araf-(1->2)-alpha-L-Araf + H2O -> L-arabinofuranose + L-Araf-alpha-O-methyl ether (low activity compared to methyl alpha-L-Araf-(1->3)-alpha-L-Araf) [Fujita 2019]; methyl alpha-L-Araf-(1->3)-alpha-L-Araf + H2O -> L-arabinofuranose + L-Araf-alpha-O-methyl ether [Fujita 2019]; methyl alpha-L-Araf-(1->5)-alpha-L-Araf + H2O -> L-arabinofuranose + L-Araf-alpha-O-methyl ether (low activity compared to methyl alpha-L-Araf-(1->3)-alpha-L-Araf) [Fujita 2019]; the recombinant alpha-L-arabinofuranosidase releases arabinofuranose (Araf) from alpha-1,3-Araf-substituted beta-1,6-galactooligosaccharides. beta-1,6-Gal2 is additively released from larch type II arabinogalactan (AG) by the combined use of type II AG degradative enzymes, including Bl1,3Gal, Bl1,6Gal, and BlArafA. GH30_5 exo-beta-1,6-galactobiohydrolase (Bl1,6Gal, EC 3.2.1.145) and GH43_22 alpha-L-arabinofuranosidase (BlArafA, EC 3.2.1.55) are degradative enzymes for type II arabinogalactan (AG) side chains in cooperation with GH43_24 exo-beta-1,3-galactanase (Bl1,3Gal, EC 3.2.1.145). Degradative mechanism, overview. The enzyme shows 100, 86.1, and 69.1% specificities for radish root AGP, larch AG, and arabinan, respectively. Arabinoxylan is a poor substrate. BlArafA is an alpha-L-arabinofuranosidase, which recognizes oligosaccharides containing alpha-1,3-linked L-Araf structures in type II AG and arabinan [Fujita 2019]; radish root arabinogalactan-protein + H2O -> L-arabinofuranose + ? (release of L-arabinofuranose) [Fujita 2019]
Metals and ions in Bifidobacterium longum subsp. Longum: Ca2+ (activates 24% at 1 mM) [Fujita 2019]
Inhibitors (-) in Bifidobacterium longum subsp. Longum: EDTA (inhibits 47% at 1 mM) [Fujita 2019]
KM in Bifidobacterium longum subsp. Longum: Km for larch type II arabinogalactan is 7.86 mg/ml for the recombinant enzyme [Fujita 2019]
kcat in Bifidobacterium longum subsp. Longum: 220 s-1 for larch type II arabinogalactan (pH 5.5, 40°C, recombinant enzyme) [Fujita 2019]
Function in Bifidobacterium longum subsp. Longum: evolution (the enzyme belongs to the glycosyl hydrolase family 43, GH43, subfamily 5. GH43_24 exo-beta-1,3-galactanase (Bl1,3Gal, EC 3.2.1.145) forms a gene cluster with GH30_5 and GH43_22 enzyme candidates, which are conserved in all Bifidobacterium longum strains) [Fujita 2019]; metabolism (GH30_5 exo-beta-1,6-galactobiohydrolase (Bl1,6Gal, EC 3.2.1.145) and GH43_22 alpha-L-arabinofuranosidase (BlArafA, EC 3.2.1.55) are degradative enzymes for type II arabinogalactan (AG) side chains in cooperation with GH43_24 exo-beta-1,3-galactanase (Bl1,3Gal, EC 3.2.1.145)) [Fujita 2019]; physiological function (type II arabinogalactan (AG) degradative enzymes, including Bl1,3Gal, Bl1,6Gal, and BlArafA. GH30_5 exo-beta-1,6-galactobiohydrolase (Bl1,6Gal, EC 3.2.1.145) and GH43_22 alpha-L-arabinofuranosidase (BlArafA, EC 3.2.1.55) are important for the acquisition of type II AG in Bifidobacterium longum) [Fujita 2019]
Subunits in Bifidobacterium longum subsp. Longum: x * 133000, recombinant His-tagged enzyme without signal peptide, SDS-PAGE, x * 132981, His-tagged enzyme without signal peptide, sequence calculation [Fujita 2019]
pH optimum in Bifidobacterium longum subsp. Longum: 5.5 (recombinant enzyme) [Fujita 2019]
Temperature optimum in Bifidobacterium longum subsp. Longum: 50 °C (recombinant enzyme) [Fujita 2019]
Cloning in Bifidobacterium longum subsp. Longum: DNA and amino acid sequence determination and analysis, domain structure, phylogenetic analysis, recombinant expression of C-terminally His-tagged enzyme without the N-terminal signal peptide in Escherichia coli strain BL21(DE3) [Fujita 2019]
Purification in Bifidobacterium longum subsp. Longum: recombinant C-terminally His-tagged enzyme without the N-terminal signal peptide from Escherichia coli strain BL21(DE3) [Fujita 2019]
Names used in Bifidobacterium longum subsp. Longum: BlAraf [Fujita 2019]; blArafA [Fujita 2019]; GH43_22 alpha-L-arabinofuranosidase [Fujita 2019]

Protein in Glycine max: soybean [Hatanaka 1991, Kaneko 1994]
Natural substrates and products in Glycine max: beet arabinan + H2O => L-arabinose + ? [Hatanaka 1991]
Substrates and products in Glycine max: 1,5-L-arabinan + H2O => L-arabinose + ? [Hatanaka 1991]; 4-nitrophenyl alpha-L-arabinofuranoside + H2O -> 4-nitrophenol + alpha-L-arabinofuranose [Hatanaka 1991]; enzyme does not degrade arabinogalactan or arabinoxylan, arabinose can not be hydrolyzed by the purified enzyme, beta-1,3 bonding arabinoside are not good substrates [Hatanaka 1991]; phenyl alpha-L-arabinofuranoside + H2O => L-arabinose + phenol [Kaneko 1994]
Metals and ions in Glycine max: Ca2+ (0.5 mM CaCl2, relative enzyme activity 139%) [Hatanaka 1991]; Co2+ (0.5 mM CoCl2, relative enzyme activity 111%) [Hatanaka 1991]; Zn2+ (activated by 0.5 mM ZnSO4, relative enzyme activity 180%) [Hatanaka 1991]
Activators (+) in Glycine max: D-galactono-1,4-lactone (0.5 mM, relative enzyme activity 102%) [Hatanaka 1991]
Inhibitors (-) in Glycine max: Ba2+ [Hatanaka 1991]; Cu2+ [Hatanaka 1991]; EDTA [Hatanaka 1991]; Hg2+ [Hatanaka 1991]; L-arabino-gamma-lactone [Hatanaka 1991]
KM in Glycine max: 0.53 mM for 4-nitrophenyl alpha-L-arabinofuranoside [Hatanaka 1991]
Specific activity in Glycine max: 95.2 µmol/min/mg [Hatanaka 1991]
Source tissue in Glycine max: cotyledon [Hatanaka 1991, Kaneko 1994]; seed [Hatanaka 1991]; seedling [Hatanaka 1991, Kaneko 1994]
Molecular weight in Glycine max: 87000 Da (SDS-PAGE) [Hatanaka 1991]
pH optimum in Glycine max: 4.8 [Hatanaka 1991]
Temperature optimum in Glycine max: 45 °C [Hatanaka 1991]
Thermal stability in Glycine max: 50 °C (stable up to) [Hatanaka 1991]; 45 °C [Kaneko 1994]

References:
[Greve 1984] Greve, L.C.; Labavitch, J.M.; Hungate, R.E. alpha-L-Arabinofuranosidase from Ruminococcus albus 8: purification and possible role in hydrolysis of alfalfa cell wall (1984), Appl. Environ. Microbiol., 47, 1135-1140.
[Lee 1987] Lee, S.F.; Forsberg, C.W. Purification and characterization of an alpha-L-arabinofuranosidase from Clostridium acetobutylicum ATCC 824 (1987), Can. J. Microbiol., 33, 1011-1016.
[Hatanaka 1991] Hatanaka, H.; Imaoka, H.; Tajima, S.; Kasai, T. Purification and properties of an alpha-L-arabinofuranosidase from cotyledons of soybean seedlings (1991), Agric. Biol. Chem., 55, 2599-2605.
[Hespell 1992] Hespell, R.B.; O'Bryan, P. Purification and characterization of an alpha-L-arabinofuranosidase from Butyrivibrio fibrisolvens GS113 (1992), Appl. Environ. Microbiol., 58, 1082-1088.
[Tajana 1992] Tajana, E.; Fiechter, A.; Zimmermann, W. Purification and characterization of two alpha-L-arabinofuranosidases from Streptomyces diastaticus (1992), Appl. Environ. Microbiol., 58, 1447-1450.
[Manin 1994] Manin, C.; Shareek, F.; Morosoli, R.; Klueppel, D. Purification and characterization of an alpha-L-arabinofuranosidase from Streptomyces lividans 66 and DNA sequence of the gene (abfA) (1994), Biochem. J., 302, 443-449.
[Schyns 1994] Schyns, P.J.Y.M.J.; de Frankrijker, J.; Zehnder, A.J.B.; Stams, A.J.M. Production, purification and characterization of an alpha-L-arabinofuranosidase from Bacteroides xylanolyticus X5-1 (1994), Appl. Microbiol. Biotechnol., 42, 548-554.
[Fernandez-Espinar 1994] Fernandez-Espinar, M.T.; Pena, J.L.; Pinaga, F.; Valles, S. alpha-L-arabinofuranosidase production by Aspergillus nidulans (1994), FEMS Microbiol. Lett., 115, 107-112.
[Kaneko 1994] Kaneko, S.; Sano, M.; Kusakabe, I. Purification and some properties of alpha-L-arabinofuranosidase from Bacillus subtilis 3-6 (1994), Appl. Environ. Microbiol., 60, 3425-3428.
[Gilead 1995] Gilead, S.; Shoham, Y. Purification and characterization of alpha-L-arabinofuranosidase from Bacillus stearothermophilus T-6 (1995), Appl. Environ. Microbiol., 61, 170-174.
[Schwarz 1995] Schwarz, W.H.; Bronnenmeier, K.; Krause, B.; Lottspeich, F.; Staudenbauer, W.L. Debranching of arabinoxylan: Properties of the thermoactive recombinant alpha-L-arabinofuranosidase from Clostridium stercoarium (ArfB) (1995), Appl. Microbiol. Biotechnol., 43, 856-860.
[Luonteri 1995] Luonteri, E.; Siika-aho, M.; Tenkanen, M.; Viikari, L. Purification and characterization of three alpha-arabinosidases from Aspergillus terreus (1995), J. Biotechnol., 38, 279-291.
[Le Clinche 1997] Le Clinche, F.; Pinaga, F.; Ramon, D.; Valles, S. alpha-L-arabinofuranosidases from Aspergillus terreus with potential application in enology: Induction, purification, and characterization (1997), J. Agric. Food Chem., 45, 2379-2383.
[Nogawa 1999] Nogawa, M.; Yatsui, K.; Tomioka, A.; Okada, H.; Morikawa, Y. An alpha-L-arabinofuranosidase from Trichoderma reesei containing a noncatalytic xylan-binding domain (1999), Appl. Environ. Microbiol., 65, 3964-3968.
[De Ioannes 2000] De Ioannes, P.; Peirano, A.; Steiner, J.; Eyzaguirre, J. An alpha-L-arabinofuranosidase from Penicillium purpurogenum: Production, purification and properties (2000), J. Biotechnol., 76, 253-258.
[Christakopoulos 2000] Christakopoulos, P.; Katapodis, P.; Hatzinikolaou, D.G.; Kekos, D.; Macris, B.J. Purification and characterization of an extracellular alpha-L-arabinofuranosidase from Fusarium oxysporum (2000), Appl. Biochem. Biotechnol., 87, 127-133.
[Matsuo 2000] Matsuo, N.; Kaneko, S.; Kuno, A.; Kobayashi, H.; Kusakabe, I. Purification, characterization and gene cloning of two alpha-L-arabinofuranosidases from Streptomyces chartreusis GS901 (2000), Biochem. J., 346, 9-15.
[Lee 2001] Lee, R.C.; Burton, R.A.; Hrmova, M.; Fincher, G.B. Barley arabinoxylan arabinofuranohydrolases: Purification, characterization and determination of primary structures from cDNA clones (2001), Biochem. J., 356, 181-189.
[Tsujibo 2002] Tsujibo, H.; Takada, C.; Wakamatsu, Y.; Kosaka, M.; Tsuji, A.; Miyamoto, K.; Inamori, Y. Cloning and expression of an alpha-L-arabinofuranosidase gene (stxIV) from Streptomyces thermoviolaceus OPC-520 (2002), Biosci. Biotechnol. Biochem., 66, 434-438.
[Minic 2006] Minic, Z.; Do, C.T.; Rihouey, C.; Morin, H.; Lerouge, P.; Jouanin, L. Purification, functional characterization, cloning, and identification of mutants of a seed-specific arabinan hydrolase in Arabidopsis (2006), J. Exp. Bot., 57, 2339-2351.
[Canakci 2008] Canakci, S.; Kacagan, M.; Inan, K.; Belduz, A.O.; Saha, B.C. Cloning, purification, and characterization of a thermostable alpha-L-arabinofuranosidase from Anoxybacillus kestanbolensis AC26Sari (2008), Appl. Microbiol. Biotechnol., 81, 61-68.
[Arsovski 2009] Arsovski, A.A.; Popma, T.M.; Haughn, G.W.; Carpita, N.C.; McCann, M.C.; Western, T.L. AtBXL1 encodes a bifunctional beta-D-xylosidase/alpha-L-arabinofuranosidase required for pectic arabinan modification in Arabidopsis mucilage secretory cells (2009), Plant Physiol., 150, 1219-1234.
[Siguier 2014] Siguier, B.; Haon, M.; Nahoum, V.; Marcellin, M.; Burlet-Schiltz, O.; Coutinho, P.M.; Henrissat, B.; Mourey, L.; ODonohue, M.J.; Berrin, J.G.; Tranier, S.; Dumon, C. First structural insights into alpha-L-arabinofuranosidases from the two GH62 glycoside hydrolase subfamilies (2014), J. Biol. Chem., 289, 5261-5273.
[Kozlova 2015] Kozlova, L.V.; Gorshkov, O.V.; Mokshina, N.E.; Gorshkova, T.A. Differential expression of alpha-L-arabinofuranosidases during maize (Zea mays L.) root elongation (2015), Planta, 241, 1159-1172.
[Perez 2016] Perez, R.; Eyzaguirre, J. Aspergillus fumigatus produces two arabinofuranosidases from glycosyl hydrolase family 62 comparative properties of the recombinant enzymes (2016), Appl. Biochem. Biotechnol., 179, 143-154 .
[Yang 2016] Yang, Y.; Sun, J.; Wu, J.; Zhang, L.; Du, L.; Matsukawa, S.; Xie, J.; Wei, D. Characterization of a novel alpha-L-arabinofuranosidase from Ruminococcus albus 7 and rational design for its thermostability (2016), J. Agric. Food Chem., 64, 7546-7554 .
[Mauricio da Fonseca 2018] Mauricio da Fonseca, M.J.; Jurak, E.; Kataja, K.; Master, E.R.; Berrin, J.G.; Stals, I.; Desmet, T.; Van Landschoot, A.; Briers, Y. Analysis of the substrate specificity of alpha-L-arabinofuranosidases by DNA sequencer-aided fluorophore-assisted carbohydrate electrophoresis (2018), Appl. Microbiol. Biotechnol., 102, 10091-10102 .
[Fujita 2019] Fujita, K.; Sakamoto, A.; Kaneko, S.; Kotake, T.; Tsumuraya, Y.; Kitahara, K. Degradative enzymes for type II arabinogalactan side chains in Bifidobacterium longum subsp. longum (2019), Appl. Microbiol. Biotechnol., 103, 1299-1310 .